PpGpp biosynthesis in Salmonella arizonae (strain ATCC BAA-731 / CDC346-86 / RSK2980)

Class: Purine metabolism

Sub-pathway: ppGpp from GTP
Step 2 of 2: Guanosine-5'-triphosphate,3'-diphosphate pyrophosphatase, gene gppA (SARI_03739), UniProt A9MJ30, EC 3.6.1.40
  guanosine 3'-diphosphate 5'-triphosphate + H2O = guanosine 3',5'-bis(diphosphate) + phosphate + H(+) [RHEA:13073]
  Evidence for the pathway: by sequence model
